Relations of Homo sapiens ETS2 in Comparative Toxicogenomics Database, through Pathway Commons
Pathway Commons computed the links between genes from records about chemicals. Many just mean that two genes share a chemical or a treatment in the cited papers.

ETS2 has its expression controlled by IGF1R [PMID 23094148]; INS [PMID 28628672]; NAT10 [PMID 35877022].
ETS2 has its state changed by AQP7 [PMID 11972053, 32406909]; AQP9 [PMID 11972053, 19341753, 32406909]; AS3MT [PMID 28537708, 32406909]; CTSL [PMID 23968587, 32406909]; CXCL8 [PMID 25435355, 28238931]; GSTO1 [PMID 16930657, 32406909]; HSPA1A [PMID 25435355, 31730894]; PNP [PMID 12928150, 19248796, 32406909]; SLCO1B1 [PMID 16479312, 32406909].
ETS2 is affected by 17beta-estradiol [PMID 16474171, 19619570, 31614463]; 2,3,7,8-tetrachlorodibenzodioxine [PMID 19619570, 21570461, 22298810, 22574217]; 3-isobutyl-1-methyl-7H-xanthine [PMID 28628672]; 4-\{[(5,5,8,8-tetramethyl-5,6,7,8-tetrahydronaphthalen-2-yl)carbonyl]amino\}benzoic acid [PMID 16982809]; 4-hydroxynon-2-enal [PMID 12419474]; Arsenic Trioxide [PMID 20458559]; Dioxins [PMID 30477169]; Glyphosate [PMID 31295307]; Mercury [PMID 17547211]; N(alpha)-methyl-L-tryptophan [PMID 31054353]; N-nitrosodimethylamine [PMID 17547211]; Rosiglitazone [PMID 16982809]; Tanshinone I [PMID 15849732]; Vitamin E [PMID 19244175]; Zinc deficiency [PMID 18593933]; acetylsalicylic acid [PMID 20457246]; acrolein [PMID 32845096]; all-trans-retinoic acid [PMID 33167477]; aristolochic acid A [PMID 33212167]; arsenite(3-) [PMID 32406909]; atrazine [PMID 22378314, 25929836]; benzo[a]pyrene [PMID 20064835, 20106945, 21569818, 22178795, 22228805, 25435355 and 2 more]; benzo[a]pyrene diol epoxide I [PMID 20382639]; benzo[e]pyrene [PMID 30157460]; bisphenol A [PMID 16474171, 28628672].
ETS2 is affected by cadmium atom [PMID 17547211]; cadmium dichloride [PMID 17547211, 32512071]; calcitriol [PMID 16002434]; cisplatin [PMID 21603599, 27514524]; curcumin [PMID 17332326]; cyclosporin A [PMID 20106945]; dexamethasone [PMID 12732289, 28628672]; dicrotophos [PMID 28302478]; doxorubicin [PMID 29803840]; fenhexamid [PMID 25461557]; folic acid [PMID 16361273]; formaldehyde [PMID 20655997]; genistein [PMID 16474171]; geraniol [PMID 27683099]; hydrogen peroxide [PMID 20044591]; indometacin [PMID 28628672]; irinotecan [PMID 15956246]; lead(0) [PMID 28903495]; leflunomide [PMID 24136188, 28988120]; menadione [PMID 20044591]; methapyrilene [PMID 30157460]; methylarsonous acid [PMID 20886546]; methylisothiazolinone [PMID 31629900]; methylmercury chloride [PMID 28001369]; myclobutanil [PMID 25461557].
ETS2 is affected by nickel atom [PMID 21054559]; nickel sulfate [PMID 16780908, 18651567]; ozone [PMID 32845096]; paracetamol [PMID 21420995]; phenol [PMID 17547211]; polychlorobiphenyl [PMID 16474171]; propanal [PMID 26079696]; quercetin [PMID 27514524]; reactive oxygen species [PMID 25800948]; rotenone [PMID 29955902]; sarin [PMID 19522546]; sodium arsenite [PMID 12760830]; sulforaphane [PMID 31838189]; tert-butyl hydroperoxide [PMID 12419474, 15336504]; tunicamycin [PMID 22378314]; valproic acid [PMID 25064622, 25979313]; zoledronic acid [PMID 24714768].
ETS2 is in a complex with G3BP1.